Pathways linking IDO-mediated KYN/TRP mechanism to behavioral changes: ethanol induced overexpression of proinflammatory cytokines, which activated IDO, especially IDO1
Indoleamine-2,3-Dioxygenase Mediates Emotional Deficits by the Kynurenine/Tryptophan Pathway in the Ethanol Addiction/Withdrawal Mouse Model. Xi Jiang, et al. Front Cell Neurosci. 2020;14:11. PMC7026684, F10

Pathways linking IDO-mediated KYN/TRP mechanism to behavioral changes: ethanol induced overexpression of proinflammatory cytokines, which activated IDO, especially IDO1. TRP’s metabolic pathway was altered when IDO1 was activated, causing a decrease of 5-HT, which induced a decrease of the 5-HT/TRP ratio and 5-HIAA/5-HT ratio, ultimately leading to depressive- and anxiety-like behaviors. Meanwhile, most of the TRP was metabolized into KYN when IDO1 was activated, which broke the balance of KYN’s metabolic pathway. In the normal state, KYN’s metabolite is KA, which is an NMDA antagonist and is beneficial to memory function. When IDO1 was activated, most of KYN convert to QA, which is an NMDA receptor agonist and is a key contributor to increased neurotoxicity and cognitive deficits. These imbalances and behavioral deficits induced by drinking were improved by treatment of IDO1 inhibitor 1-MT.

Possible Homo sapiens genes, matched automatically to the figure's text: TYRP1, IL18, IL6, TDO2, TNF, IDO2, SLC6A4, MYLIP, IDO1
